SynGO synapse annotation of Gabrr1
GO-CAM causal activity model. Organism: Mus musculus.
Rationale: Note: The selected paper (PMID:12019334) does not show the synaptic role of GABRR1. The best paper would be PMID:21949779 on synaptic currents of goldfish retinal GABAc receptors. However, the goldfish GABAc subunits are not present in Uniprot. Instead, I have created a summary of the data that lists knowledge on GABARc receptors in retinal biopolar cells that supports the inference to the selected term 'transmitter-gated ion channel activity involved in regulation of postsynaptic membrane potential (GO:1904315)'. 1] In the retina, ρ3 subunits are expressed in ganglion neurons, while ρ1 and ρ2 subunits are specifically expressed in bipolar (PMID:7551175) and/or horizontal cells (PMID:7624034). 2] GABAc receptors in the retina are present at GABAergic synapses on glutamatergic axon terminals of rod/cone bipolar cells (PMID:9753119). Note: this EM data does not distinguish GABAc receptor subunit gene paralogs GABRR1, GABRR2, and GABRR3, but shows that GABAcRs are present in these synapses. 3] GABRR1 and GABRR2 can form homopentamers (PMID:1849271 , PMID:7965056, PMID:15733087) and heteropentamers in heterologous cells. 4] KO of rho1 removes expression of rho1 and rho2 protein expression, abolishes GABAC currents in biopolar cells and changes mouse visual processing (PMID:12019334). 5] Synaptic currents in bipolar cell axon terminals show pharmacological properties characteristic of involvement of the homopentameric rho1 GABAR (PMID:21949779, Fig.4). Note: I could not find data that convincingly shows the role of rho2 at the GABAergic synapses on glutamatergic axon terminals of rod/cone bipolar cells. Justification for synaptic annotation using PMID:12019334 Fig.5: KO of GABRR1 removes all GABA-elicited currents via GABAc receptors (only GABAa currents are left) Fig.7: "Dark-adapted ERG components that reflect bipolar cell output are altered in GABACρ1 null mice." - Note: output of bipolar cells is regulated via GABAergic synapses onto the glut. synaptic terminals of biopolar cells that is known to (in part) be mediated by GABAcRs. Literal: "The GABAC receptors are localized primarily on the axon terminals of the bipolar cells in the IPL (Enz et al., 1996; Euler and Wassle, 1998; Koulen et al., 1998; Euler and Masland, 2000) where they mediate a chloride current in response to focally applied GABA (Shields et al., 2000) or light stimulation of the retina (Roska et al., 1998; Euler and Masland, 2000)." - In conclusion, the authors show a modification of neuronal activation of bipolar cells after KO of GABAcR rho1 subunit, a process known to be regulated by GABAcR synapses on biopolar cell axin terminals. - Although the data in PMID:12019334 does not shows the consequence of GABARc removal for GABA-ergic synaptic transmission onto the bipolar cell terminal, there is enough data that shows the rho1 subunit participating in this synapse in the goldfish (PMID:21949779). 19/01/2021 Dnyanada: Exogenous application of antagonist against GABAC and GABAA receptors in GABRR1 KO completely abrogates GABA current. As the paper doesn't further elucidate on the mechanism of this effect, the term "modulation of chemical synaptic transmission" was used.. Experimental description: "Elimination of the rho1 subunit abolishes GABA(C) receptor expression and alters visual processing in the mouse retina"

Annotated activities:
1. activity of Gabrr1 [knockout, patch-clamp recording: PMID 12019334]
   part of: modulation of chemical synaptic transmission (occurs in GABA-ergic synapse (part of retina)) [PMID 12019334]

Gene products: Gabrr1